# carotenoid beta-end group lyase (decyclizing)
KEGG reaction R05341

## Equation
Lycopene <=> gamma-Carotene

## Compounds
* Lycopene (C05432, C40H56)
* gamma-Carotene (C05435, C40H56)

## Substrate-product pairs
* Lycopene / gamma-Carotene (RC01004)

## Pathways
* Carotenoid biosynthesis (map00906)
* Metabolic pathways (map01100)
* Biosynthesis of secondary metabolites (map01110)

## Modules
* Okenone biosynthesis, bacteria, lycopene => okenone (M01043)
* Zeaxanthin biosynthesis, lycopene => beta-carotene => zeaxanthin (M01045)

## Enzymes
* lycopene beta-cyclase (EC 5.5.1.19)

## Orthologs
* lycopene beta-cyclase (lcyB, crtL1, K06443): Arabidopsis LYC
* lycopene cyclase CruA (cruA, K14605)
* lycopene cyclase CruP (cruP, K14606)
* 15-cis-phytoene synthase / lycopene beta-cyclase (AL2, K17841)
* lycopene beta-cyclase (crtY, K22502)

## Comment
* lycopene cyclase (see R03824)

## Cross-references
* RHEA: 32222

## References
* Cunningham FX Jr et al. Functional analysis of the beta and epsilon lycopene cyclase enzymes of Arabidopsis reveals a mechanism for control of cyclic carotenoid formation. Plant Cell 8:1613-26 (1996) PMID:8837512
* Maresca JA et al. Identification of a fourth family of lycopene cyclases in photosynthetic bacteria. Proc Natl Acad Sci U S A 104:11784-9 (2007) PMID:17606904
